6,7-dimethyl-8-ribityllumazine synthase (RIB4, YOL143C, UniProt P50861); also called DMRL synthase, Lumazine synthase, Riboflavin synthase beta chain

Organism: Saccharomyces cerevisiae S288C
EC: 2.5.1.78
General function: Involved in riboflavin biosynthetic process
Specific function: Condensation of 5-amino-6-(1'-D)-ribityl-amino- 2,4(1H,3H)-pyrimidinedione with L-3,4-dihydroxy-2-butanone 4- phosphate to produce 6,7-dimethyl-8-(1-D-ribityl)lumazine

Reactions:
2-Hydroxy-3-oxobutyl phosphate + 5-Amino-6-ribitylamino uracil => 6,7-Dimethyl-8-(1-D-ribityl)lumazine
5-Amino-6-ribitylamino uracil + 2-Hydroxy-3-oxobutyl phosphate => water + 6,7-Dimethyl-8-(1-D-ribityl)lumazine + phosphate

Pathways:
Riboflavin metabolism (PW002443); Riboflavin metabolism (ec00740)

Metabolites:
5-Amino-6-ribitylamino uracil; 2-Hydroxy-3-oxobutyl phosphate; Riboflavin; 5-Amino-6-(D-ribitylamino)uracil; 6,7-Dimethyl-8-(1-D-ribityl)lumazine; water

Gene Ontology:
Component: macromolecular complex; protein complex; riboflavin synthase complex
Process: riboflavin metabolic process; riboflavin biosynthetic process; metabolic process; nitrogen compound metabolic process

References:
PMID 7559556, PMID 9169874, PMID 17322287, PMID 14562106, PMID 10860731